Automatic matches of the figure's words to Homo sapiens gene names (unchecked): BRAF, CCND1, CDK4, BAD, PTEN, MITF

Caption: Melanoma (Skin) tumorigenesis pathway, collected from KEGG.
Paper: Heterogeneity Aware Random Forest for Drug Sensitivity Prediction. Raziur Rahman, et al. Sci Rep. 2017;7:11347. PMC5595802, Figure 1
Pathway figure: Melanoma (Skin) tumorigenesis pathway, collected from KEGG
